Pathway figure: Endocrine resistance in breast cancer cells
Paper: Mechanisms of endocrine resistance in breast cancer: an overview of the proposed roles of noncoding RNA. Erin L Hayes, et al. Breast Cancer Res. 2015;17:40. PMC4362832, F1
Possible Homo sapiens genes, matched automatically to the figure's text: TAM, ESR1, FGFR1, EGFR

Caption: Mechanisms of endocrine resistance in breast cancer cells. (A) Mechanisms of tamoxifen (TAM) resistance may involve the loss of estrogen receptor (ER) alpha expression, which can be achieved by methylation of CpG islands or histone deacetylase activity in the ESR1 promoter. Tamoxifen-resistant growth is also stimulated by the upregulation of growth factor signaling pathways (HER2, IGFR1, and FGFR1) and subsequent activation of the mitogen-activated protein kinase (MAPK) cascade or phosphoinositide 3-kinase (PI3K) pathway. Finally, tamoxifen has even been shown to stimulate the growth of breast cancer cells when bound to certain coactivators, such as AIB1, and this is especially true in HER2-expressing cells. (B) The mechanisms of aromatase inhibitor (AI) resistance share similarities with tamoxifen resistance, especially in terms of growth factor pathway upregulation. The enhanced activity of growth factors such as MAPK can result in estrogen-independent phosphorylation and activation of ERα. In addition to growth factor signaling, interferon response genes and anti-apoptotic proteins have also been shown to have increased expression in AI-resistant cells. AIB1, amplified in breast cancer 1; FGFR1, fibroblast growth factor receptor 1; HER2, human epidermal growth factor receptor 2; IGFR1, insulin-like growth factor receptor 1.
